nomo (ZFIN:ZDB-GENE-040826-3)
Organism: Danio rerio
Type: Gene Ontology causal activity model

Annotated activities:
- nomo acts causally upstream of or within regulation of signal transduction [PMID 15257293]